MNXR96907: L-carnitine outward transport (H+ antiport)

Reaction: PMF (MNXM01) [side 1] + (R)-carnitine (MNXM1105737) [side 1] = PMF (MNXM01) [side 2] + (R)-carnitine (MNXM1105737) [side 2]
Mass and charge balanced. Transport between compartments.
Compounds:
- PMF (MNXM01; mnx:PMF), H, charge 1, SMILES [H+]
- (R)-carnitine (MNXM1105737; chebi:16347), C7H15NO3, charge 0, SMILES C[N+](C)(C)C[C@H](O)CC(=O)[O-]

The same reaction in each source database:
- BiGG CRNt2rpp (L-carnitine outward transport (H+ antiport)): L-Carnitine [cytosol] + H+ [cytosol] = L-Carnitine [periplasm] + H+ [periplasm]
- ModelSEED rxn08262 (L-carnitine outward transport (H+ antiport); CRNt2rpp; L-Carnitine transport via proton symport): H+ [outside] + Carnitine [outside] = H+ [inside] + Carnitine [inside]
- ModelSEED rxn12605 (L-Carnitine transport via proton symport; L-carnitine outward transport (H+ antiport)): H+ [outside] + Carnitine [outside] = H+ [inside] + Carnitine [inside]
